EC 3.1.2.4: 3-hydroxyisobutyryl-CoA hydrolase (BRENDA)
Reaction: 3-hydroxy-2-methylpropanoyl-CoA + H2O = CoA + 3-hydroxy-2-methylpropanoate
Class: Hydrolases > Acting on ester bonds > Thioester hydrolases
Synonyms: More, hydrolase, 3-hydroxyisobutyryl coenzyme A, 3-hydroxy-isobutyryl CoA hydrolase, HIB CoA hydrolase, beta-hydroxyisobutyryl-coenzyme A hydrolase, HIBYL-CoA hydrolase, HIB-CoA hydrolase, HICH, 3-hydroxyisobutyryl-CoA hydrolase, CHY1, BCH, beta-hydroxyisobutyryl-CoA hydrolase, HIBCH, NGR_b20860, Smb20752, VutE
BRENDA pathways: valine metabolism
KEGG pathways: Propanoate metabolism; Valine, leucine and isoleucine degradation; beta-Alanine metabolism
MetaCyc pathways: (R)- and (S)-3-hydroxybutanoate biosynthesis (engineered); L-valine degradation I; acrylate degradation I; beta-alanine biosynthesis II; propanoyl-CoA degradation II

Protein in Homo sapiens: HIBCH (Q6NVY1) [Hawes 1996]; studied in [Ishigure 2001, Shimomura 2000, Iida 2005]; HIBCH (Q6NVY1) (mitochondrial precursor) [Loupatty 2007]
Natural substrates and products in Homo sapiens: 3-hydroxy-2-methylpropanoyl-CoA + H2O -> ? (the enzyme is responsible for the specific hydrolysis of 3-hydroxy-2-methylpropanoyl-CoA, a saline catabolite) [Hawes 1996]; 3-hydroxypropanoyl-CoA + H2O -> CoA + 3-hydroxypropanoate (hydrolysis of beta-hydroxypropionyl-CoA, an intermediate in a minor pathway of propionate metabolism) [Hawes 1996]; 3-hydroxy-2-methylpropanoyl-CoA + H2O => CoA + 3-hydroxy-2-methylpropanoate (key enzyme in valine metabolism regulating the toxic concentration of methacrylyl-coenzyme A, human liver disease decreases the enzyme activity in vivo) [Ishigure 2001]; 3-hydroxy-2-methylpropanoyl-CoA + H2O -> CoA + 3-hydroxy-2-methylpropanoate [Shimomura 2000]; mutations in the gene encoding 3-hydroxyisobutyryl-CoA hydrolase results in progressive infantile neurodegeneration [Loupatty 2007]
Substrates and products in Homo sapiens: 3-hydroxy-2-methylpropanoyl-CoA + H2O -> CoA + 3-hydroxy-2-methylpropanoate [Hawes 1996]; 3-hydroxypropanoyl-CoA + H2O -> CoA + 3-hydroxypropanoate [Hawes 1996, Shimomura 2000]; 3-hydroxy-2-methylpropanoyl-CoA + H2O => CoA + 3-hydroxy-2-methylpropanoate [Ishigure 2001]; (S)-3-hydroxy-2-methylpropanoyl-CoA + H2O -> CoA + (S)-3-hydroxy-2-methylpropanoate [Shimomura 2000]; 3-hydroxy-2-methylbutyryl-CoA + H2O -> CoA + 3-hydroxy-2-methylbutyrate (low activity) [Shimomura 2000]; DL-3-hydroxybutyryl-CoA + H2O -> CoA + DL-3-hydroxybutyrate (low activity) [Shimomura 2000]; L-3-hydroxybutyryl-CoA + H2O -> CoA + L-3-hydroxybutyrate (low activity) [Shimomura 2000]; substrate specificity, overview, acetoacetyl-CoA, DL-methylmalonyl-CoA, isobutyryl-CoA, malonyl-CoA, acetyl-CoA, propionyl-CoA, and n-valeryl-CoA are poor substrates [Shimomura 2000]
Inhibitors (-) in Homo sapiens: acetoacetyl-CoA (competitive inhibition) [Shimomura 2000]; acetyl-CoA (competitive inhibition) [Shimomura 2000]; DL-3-hydroxybutyryl-CoA (competitive inhibition) [Shimomura 2000]; DL-methylmalonyl-CoA (competitive inhibition) [Shimomura 2000]; isobutyryl-CoA (competitive inhibition) [Shimomura 2000]; malonyl-CoA (competitive inhibition) [Shimomura 2000]; n-valeryl-CoA (competitive inhibition) [Shimomura 2000]; propionyl-CoA (competitive inhibition) [Shimomura 2000]
Ki in Homo sapiens: 0.12 mM for acetoacetyl-CoA (recombinant enzyme, pH 8.0, 30°C) [Shimomura 2000]; 0.14 mM for DL-3-hydroxybutyryl-CoA (recombinant enzyme, pH 8.0, 30°C) [Shimomura 2000]; 0.72 mM for n-valeryl-CoA (recombinant enzyme, pH 8.0, 30°C) [Shimomura 2000]; 0.83 mM for propionyl-CoA (recombinant enzyme, pH 8.0, 30°C) [Shimomura 2000]; 1.19 mM for isobutyryl-CoA (recombinant enzyme, pH 8.0, 30°C) [Shimomura 2000]; 1.6 mM for malonyl-CoA (recombinant enzyme, pH 8.0, 30°C) [Shimomura 2000]; 2.26 mM for DL-methylmalonyl-CoA (recombinant enzyme, pH 8.0, 30°C) [Shimomura 2000]; 2.61 mM for acetyl-CoA (recombinant enzyme, pH 8.0, 30°C) [Shimomura 2000]
KM in Homo sapiens: 0.006 mM for (S)-3-hydroxy-2-methylpropanoyl-CoA (recombinant enzyme, pH 8.0, 30°C) [Shimomura 2000]; 0.025 mM for 3-hydroxypropionyl-CoA (recombinant enzyme, pH 8.0, 30°C) [Shimomura 2000]
Specific activity in Homo sapiens: 244 µmol/min/mg (purified recombinant enzyme, substrate 3-hydroxypropionyl-CoA) [Shimomura 2000]; 430 µmol/min/mg (purified recombinant enzyme, substrate (S)-3-hydroxy-2-methylpropanoyl-CoA) [Shimomura 2000]
Localisation in Homo sapiens: mitochondrial membrane [Iida 2005]
Source tissue in Homo sapiens: hepatoma cell (46% reduced activity compared to healthy cells) [Ishigure 2001]; liver (36% reduced activity in livers with chronic hepatitis and cirrhosis compared to healthy livers) [Ishigure 2001]; liver [Shimomura 2000]; HL-60 cell (promyelocytic leukemia cell line) [Iida 2005]
Subunits in Homo sapiens: x * 36000, SDS-PAGE [Hawes 1996]; x * 39398, calculation from nucleotide sequence [Hawes 1996]; monomer (1 * 39398, amino acid sequence calculation, 1 * 38000, recombinant enzyme, SDS-PAGE) [Shimomura 2000]; x * 37000, SDS-PAGE [Iida 2005]
Molecular weight in Homo sapiens: 36000 Da (x * 36000, SDS-PAGE) [Hawes 1996]; 39398 Da (x * 39398, calculation from nucleotide sequence) [Hawes 1996]; 38000 Da (1 * 39398, amino acid sequence calculation, 1 * 38000, recombinant enzyme, SDS-PAGE) [Shimomura 2000]; 39398 Da (1 * 39398, amino acid sequence calculation, 1 * 38000, recombinant enzyme, SDS-PAGE) [Shimomura 2000]; 37000 Da (x * 37000, SDS-PAGE) [Iida 2005]
pH optimum in Homo sapiens: 8 [Shimomura 2000]
pH range in Homo sapiens: 5.1-10.3 (at least) [Shimomura 2000]
Cloning in Homo sapiens: expression in Escherichia coli [Hawes 1996]; DNA and amino acid sequence determination and analysis, expression in Escherichia coli BL21(DE3) as His-tagged enzyme [Shimomura 2000]
Purification in Homo sapiens: recombinant enzyme from Escherichia coli, removal of His-tag with thrombin [Shimomura 2000]; native enzyme from mitochondrial membranes of HL-60 cells by two-step heparin affinity chromatography method using divalent cations, e.g. Mg2+, as eluents [Iida 2005]
Names used in Homo sapiens: beta-hydroxyisobutyryl-coenzyme A hydrolase [Hawes 1996, Ishigure 2001]; HIB-CoA hydrolase [Ishigure 2001]

Protein in Rattus norvegicus: studied in [Hawes 1996, Shimomura 1994, Shimomura 2000]
Natural substrates and products in Rattus norvegicus: 3-hydroxy-2-methylpropanoyl-CoA + H2O -> ? [Hawes 1996]; 3-hydroxy-2-methylpropanoyl-CoA + H2O -> ? (enzyme is involved in Val catabolism. The enzyme protects cells against toxic effects of methacrylyl-CoA, an intermediate in the Val pathway occuring upstream of 3-hydroxy-2-methylpropanoyl-CoA) [Shimomura 1994]; 3-hydroxy-2-methylpropanoyl-CoA + H2O -> 3-hydroxy-2-methylpropanoate + CoA (substrate is an intermediate in the pathway of valine catabolism, which is unique in that it produces a radily diffusible monocarboxylic acid) [Shimomura 2000]
Substrates and products in Rattus norvegicus: 3-hydroxy-2-methylpropanoyl-CoA + H2O -> CoA + 3-hydroxy-2-methylpropanoate [Hawes 1996, Shimomura 1994, Shimomura 2000]; 3-hydroxypropanoyl-CoA + H2O -> CoA + 3-hydroxypropanoate [Hawes 1996, Shimomura 1994]; (S)-methylmalonyl-CoA + H2O -> CoA + methylmalonate [Shimomura 1994]
Inhibitors (-) in Rattus norvegicus: acetoacetyl-CoA (competitive) [Shimomura 1994]; acetyl-CoA (competitive) [Shimomura 1994]; DL-3-hydroxybutyryl-CoA (competitive) [Shimomura 1994]; DL-methylmalonyl-CoA (competitive) [Shimomura 1994]; isobutyryl-CoA (competitive) [Shimomura 1994]; malonyl-CoA (competitive) [Shimomura 1994]; n-valeryl-CoA (competitive) [Shimomura 1994]; propionyl-CoA (competitive) [Shimomura 1994]
KM in Rattus norvegicus: 0.006 mM for 3-hydroxy-2-methylpropanoyl-CoA [Shimomura 1994]; 0.025 mM for 3-hydroxypropionyl-CoA [Shimomura 1994]
kcat in Rattus norvegicus: 150 s-1 for 3-hydroxy-2-methylpropanoyl-CoA [Shimomura 1994]; 266 s-1 for 3-hydroxy-2-methylpropanoyl-CoA [Shimomura 1994]
Specific activity in Rattus norvegicus: 427 µmol/min/mg [Shimomura 1994]; 427 µmol/min/mg (purified enzyme) [Shimomura 2000]
Localisation in Rattus norvegicus: mitochondrion [Shimomura 1994, Shimomura 2000]
Source tissue in Rattus norvegicus: brain [Shimomura 1994, Shimomura 2000]; heart [Shimomura 1994, Shimomura 2000]; kidney [Shimomura 1994, Shimomura 2000]; liver [Shimomura 1994, Shimomura 2000]; muscle [Shimomura 1994, Shimomura 2000]
Subunits in Rattus norvegicus: monomer (1 * 36000, SDS-PAGE) [Shimomura 1994, Shimomura 2000]
Molecular weight in Rattus norvegicus: 36000 Da (gel filtration) [Shimomura 1994, Shimomura 2000]
pH optimum in Rattus norvegicus: 6 (hydrolysis of (S)-methylmalonyl-CoA) [Shimomura 1994]; 8 (hydrolysis of 3-hydroxy-2-methylpropanoyl-CoA) [Shimomura 1994]; 8 (assay at) [Shimomura 2000]
pH range in Rattus norvegicus: 5-7 (pH 5.0, about 30% of maximal activity, pH 7.0: 65% of maximal activity, hydrolysis of (S)-methylmalonyl-CoA) [Shimomura 1994]; 5-10.5 (pH 5.0: about 40% of maximal activity, pH 10.5: about 80% of maximal activity, hydrolysis of 3-hydroxy-2-methylpropanoyl-CoA) [Shimomura 1994]
Temperature optimum in Rattus norvegicus: 30 °C (assay at) [Shimomura 2000]
Purification in Rattus norvegicus: from rat liver, 7200fold, to homogeneity [Shimomura 2000]
Names used in Rattus norvegicus: HIBYL-CoA hydrolase [Hawes 1996]

Protein in Arabidopsis thaliana: studied in [Dong 2009]; CHY1 (Q9LKJ1) [Ibdah 2009]
Substrates and products in Arabidopsis thaliana: 3-hydroxy-3-phenylpropionyl-CoA + H2O -> 3-hydroxy-3-phenylpropionate + CoA [Ibdah 2009]; cinnamoyl-CoA + H2O -> cinnamic acid + CoA [Ibdah 2009]; has no hydrolase activity with benzoyl-CoA [Ibdah 2009]; p-coumaroyl-CoA + H2O -> p-coumaric acid + CoA [Ibdah 2009]
Metals and ions in Arabidopsis thaliana: Mg2+, Fe2+, Cu2+, Zn2+, and Mn2+ at concentrations of 1 mM have no effect on the hydrolase activity [Ibdah 2009]
Inhibitors (-) in Arabidopsis thaliana: Cu2+ (at 1 mM causes more than 90% inhibition of activity) [Ibdah 2009]
KM in Arabidopsis thaliana: 0.0029 mM for cinnamoyl-CoA (at 30°C, in 50 mM Tris/HCl buffer, pH 7.0) [Ibdah 2009]
Function in Arabidopsis thaliana: malfunction (the chy1-10 mutation disrupts a peroxisomal HIBYL-CoA hydrolase, causing reduced cold-induction of CBF3 promoter (CBF3-LUC) in chy1-10. Transcription factors (CBFs) also reduced in the chy1 mutant. Chy1-10 mutant plants are more sensitive to freezing treatment than wild-type after cold acclimation. Both the wild-type and chy1 mutant plants are sensitive to darkness-induced starvation at warm temperatures, although chy1 plants are slightly more sensitive. Chy1-10 is allelic to chy1-1 and chy1-3, all of the examined alleles disrupt HIBYL-CoA hydrolase activity similarly. CBF3 overexpression in chy1-10 partially rescues the mutant defects in cold and dark responses. Disruption of the HIBYL-CoA hydrolase causes accumulation of reactive oxygen species) [Dong 2009]; physiological function (a role for peroxisomal metabolism in cold stress signaling, and plant tolerance to cold stress and darkness-induced starvation. Is needed for fatty acid beta-oxidation and valine catabolism) [Dong 2009]; malfunction (mutations in the Chy1 gene lead to a deficiency of benzoic acid-containing glucosinolates in the seeds) [Ibdah 2009]
Localisation in Arabidopsis thaliana: peroxisome [Dong 2009]
Source tissue in Arabidopsis thaliana: seed [Ibdah 2009]
pH optimum in Arabidopsis thaliana: 7 (in 50 mm Tris-buffer) [Ibdah 2009]
Cloning in Arabidopsis thaliana: CHY1 cDNA cloned behind the 35S promoter in a binary vector, introduced into homozygous chy1-10 mutant plants by Agrobacterium tumefaciens strain GV3101 transformation [Dong 2009]; open-reading frame of the Chy1 gene amplified, cDNA ligated into the vector pEX5-CT/TOPO TA to create a fusion of the open-reading frame with a His tag-coding extension at the C-terminus. Plasmid transferred into Escherichia coli BL21 (DE3) cells for expression [Ibdah 2009]
Purification in Arabidopsis thaliana: by Ni chromatography [Ibdah 2009]
Names used in Arabidopsis thaliana: beta-hydroxyisobutyryl-CoA hydrolase [Dong 2009]; CHY1 [Dong 2009, Ibdah 2009]; HIBYL-CoA hydrolase [Dong 2009]

Protein in Pseudomonas aeruginosa: studied in [Wong 2003]
Reaction and mechanism in Pseudomonas aeruginosa: 3-hydroxy-2-methylpropanoyl-CoA + H2O = CoA + 3-hydroxy-2-methylpropanoate (formation of an anhydride reaction intermediate, catalytic mechanism) [Wong 2003]
Substrates and products in Pseudomonas aeruginosa: 3-hydroxyisobutyryl-CoA + H2O -> CoA + 3-hydroxyisobutyrate (formation of an anhydride reaction intermediate, Glu164 is involved) [Wong 2003]
kcat in Pseudomonas aeruginosa: 1 s-1 for 3-hydroxyisobutyryl-CoA (mutant D151N) [Wong 2003]; 89 s-1 for 3-hydroxyisobutyryl-CoA (wild-type enzyme, a deuterium isotope of the substrate is used) [Wong 2003]
Variants in Pseudomonas aeruginosa: D151N (reduced activity) [Wong 2003]; E143A (no detectable activity) [Wong 2003]; E143D (no detectable activity) [Wong 2003]; E143Q (no detectable activity) [Wong 2003]
Names used in Pseudomonas aeruginosa: 3-hydroxyisobutyryl-CoA hydrolase [Wong 2003]; HICH [Wong 2003]; the enzyme belongs to the crotonase superfamily [Wong 2003]

Protein in Canis lupus familiaris: beagle [Ooiwa 1995]
Substrates and products in Canis lupus familiaris: 3-hydroxy-2-methylpropanoyl-CoA + H2O -> CoA + 3-hydroxy-2-methylpropanoate [Ooiwa 1995]
Source tissue in Canis lupus familiaris: colon (mucosa) [Ooiwa 1995]; heart [Ooiwa 1995]; kidney [Ooiwa 1995]; liver [Ooiwa 1995]; pancreas [Ooiwa 1995]; skeletal muscle [Ooiwa 1995]; small intestine mucosa [Ooiwa 1995]; stomach (mucosa) [Ooiwa 1995]

Protein in Bacillus cereus: BC_2292 (Q81DR3) (strain ATCC 14579) [Lee 2008]
Natural substrates and products in Bacillus cereus: 3-hydroxy-2-methylpropanoyl-CoA + H2O -> CoA + 3-hydroxy-2-methylpropanoate [Lee 2008]
Substrates and products in Bacillus cereus: 3-hydroxy-2-methylpropanoyl-CoA + H2O -> CoA + 3-hydroxy-2-methylpropanoate (product: (S)-3-hydroxyacids and their esters, such as (S)-3-hydroxybutyric acid, can be used as chiral building blocks for the chemical synthesis of optically active fine chemicals such as antibiotics, vitamins, perfumes, and pheromones) [Lee 2008]
Specific activity in Bacillus cereus: 0.073 µmol/min/mg (recombinant BCH in Escherichia coli strain BL21(DE3) crude extract) [Lee 2008]
pH optimum in Bacillus cereus: 7 (assay at) [Lee 2008]
Temperature optimum in Bacillus cereus: 37 °C (assay at) [Lee 2008]
Cloning in Bacillus cereus: subcloning in Escherichia coli strain XL1-Blue, and expression in Escherichia coli strain BL21 (DE3) under control of the T7 promoter, co-expression with the beta-ketothiolase gene from Ralstonia eutropha strain H16 and the (S)-3-hydroxybutyryl-CoA dehydrogenase gene from Ralstonia eutropha strain H16, or Clostridium acetobutylicum strain ATCC824 leads to biosynthesis of enantiomerically pure (S)-3-hydroxybutyric acid in the engineered Escherichia coli cells, extracellular product, method optimization, overview [Lee 2008]
Names used in Bacillus cereus: 3-hydroxyisobutyryl-CoA hydrolase [Lee 2008]; BCH [Lee 2008]

Protein in Sinorhizobium meliloti: studied in [Zamani 2017]
Natural substrates and products in Sinorhizobium meliloti: (S)-3-hydroxyisobutyryl-CoA + H2O => CoA + (S)-3-hydroxyisobutyrate [Zamani 2017]
Function in Sinorhizobium meliloti: malfunction (enzyme deletion results in a loss of symbiotic N2-fixation) [Zamani 2017]; metabolism (the enzyme is required for L-valine catabolism and prevents the accumulation of toxic metabolic intermediates, particularly methacrylyl-CoA) [Zamani 2017]; physiological function (the enzyme is required for efficient symbiotic nitrogen fixation) [Zamani 2017]
Names used in Sinorhizobium meliloti: HIB-CoA hydrolase [Zamani 2017]; Smb20752 [Zamani 2017]; VutE [Zamani 2017]

Protein in Sinorhizobium fredii: NGR_b20860 (C3KM96) [Zamani 2017]
Natural substrates and products in Sinorhizobium fredii: (S)-3-hydroxyisobutyryl-CoA + H2O => CoA + (S)-3-hydroxyisobutyrate [Zamani 2017]
Function in Sinorhizobium fredii: malfunction (enzyme deletion results in a loss of symbiotic N2-fixation) [Zamani 2017]; metabolism (the enzyme is required for L-valine catabolism and prevents the accumulation of toxic metabolic intermediates, particularly methacrylyl-CoA) [Zamani 2017]; physiological function (the enzyme is required for efficient symbiotic nitrogen fixation) [Zamani 2017]
Names used in Sinorhizobium fredii: HIB-CoA hydrolase [Zamani 2017]; NGR_b20860 [Zamani 2017]

Protein in Phaeodactylum tricornutum: studied in [Pan 2017]
Natural substrates and products in Phaeodactylum tricornutum: (S)-3-hydroxyisobutyryl-CoA + H2O => CoA + (S)-3-hydroxyisobutyrate [Pan 2017]; 3-hydroxypropionyl-CoA + H2O => CoA + 3-hydroxypropionate [Pan 2017]
Function in Phaeodactylum tricornutum: metabolism (enzyme overexpression accelerates L-Ile degradation and triacylglycerol accumulation and results in a lowered L-Ile content) [Pan 2017]
Names used in Phaeodactylum tricornutum: HIBCH [Pan 2017]

Protein in Pseudomonas fluorescens: studied in [Nurmikko 1972]
Natural substrates and products in Pseudomonas fluorescens: enzyme production is induced in presence of Val, 2-oxoisovalerate, isobutyrate and 3-hydroxyisobutyrate. Intermediates of the Krebs cycle repress the formation of 3-hydroxyisobutyryl CoA when isobutyrate is present as the inducer. Activity is maximal at the end of the exponential phase [Nurmikko 1972]
Substrates and products in Pseudomonas fluorescens: 3-hydroxy-2-methylpropanoyl-CoA + H2O -> CoA + 3-hydroxy-2-methylpropanoate [Nurmikko 1972]
Names used in Pseudomonas fluorescens: HIB CoA hydrolase [Nurmikko 1972]

Protein in Pseudomonas fluorescens UK-1: studied in [Nurmikko 1972]
Natural substrates and products in Pseudomonas fluorescens UK-1: enzyme production is induced in presence of Val, 2-oxoisovalerate, isobutyrate and 3-hydroxyisobutyrate. Intermediates of the Krebs cycle repress the formation of 3-hydroxyisobutyryl CoA when isobutyrate is present as the inducer. Activity is maximal at the end of the exponential phase [Nurmikko 1972]
Substrates and products in Pseudomonas fluorescens UK-1: 3-hydroxy-2-methylpropanoyl-CoA + H2O -> CoA + 3-hydroxy-2-methylpropanoate [Nurmikko 1972]

Protein in Sinorhizobium fredii NGR234: NGR_b20860 (C3KM96) [Zamani 2017]
Natural substrates and products in Sinorhizobium fredii NGR234: (S)-3-hydroxyisobutyryl-CoA + H2O => CoA + (S)-3-hydroxyisobutyrate [Zamani 2017]

Protein in Sinorhizobium meliloti RmP798: studied in [Zamani 2017]
Natural substrates and products in Sinorhizobium meliloti RmP798: (S)-3-hydroxyisobutyryl-CoA + H2O => CoA + (S)-3-hydroxyisobutyrate [Zamani 2017]

References:
[Nurmikko 1972] Nurmikko, V.; Puukka, M.; Puukka, R. Product induction of 3-hydroxyisobutyryl CoA hydrolase in Pseudomonas fluorescens UK-1 (1972), Suom. Kemistil. B, 45, 193-196.
[Ooiwa 1995] Ooiwa, T.; Goto, H.; Tsukamoto, Y.; Hayakawa, T.; Sugiyama, S.; Fujitsuka, N.; Shimomura, Y. Regulation of valine catabolism in canine tissues: tissue distribution of branched-chain aminotransferase and 2-oxo acid dehydrogenase complex, methacrylyl-CoA hydratase and 3-hydroxyisobutyryl-CoA hydrolase (1995), Biochim. Biophys. Acta, 1243, 216-220.
[Hawes 1996] Hawes, J.W.; Jaskiewicz, J.; Shimomura, Y.; Huang, B.; Bunting, J.; Harper, E.T.; Harris, R.A. Primary structure and tissue-specific expression of human beta-hydroxyisobutyryl-coenzyme A hydrolase (1996), J. Biol. Chem., 271, 26430-26434.
[Shimomura 1994] Shimomura, Y.; Murakami, T.; Fujitsuka, N.; Nakai, N.; Sato, Y.; Sugiyama, S.; Shimomura, N.; Irwin, J.; Hawes, J.W.; Harris, R.A. Purification and partial characterization of 3-hydroxyisobutyryl-coenzyme A hydrolase of rat liver (1994), J. Biol. Chem., 269, 14248-14253.
[Ishigure 2001] Ishigure, K.; Shimomura, Y.; Murakami, T.; Kaneko, T.; Takeda, S.; Inoue, S.; Nomoto, S.; Koshikawa, K.; Nonami, T.; Nakao, A. Human liver disease decreases methacrylyl-CoA hydratase and beta-hydroxyisobutyryl-CoA hydrolase activities in valine catabolism (2001), Clin. Chim. Acta, 312, 115-121.
[Wong 2003] Wong, B.J.; Gerlt, J.A. Divergent function in the crotonase superfamily: an anhydride intermediate in the reaction catalyzed by 3-hydroxyisobutyryl-CoA hydrolase (2003), J. Am. Chem. Soc., 125, 12076-12077.
[Shimomura 2000] Shimomura, Y.; Murakami, T.; Nakai, N.; Huang, B.; Hawes, J.W.; Harris, R.A. 3-Hydroxyisobutyryl-CoA hydrolase (2000), Methods Enzymol., 324, 229-240.
[Iida 2005] Iida, T.; Kamo, M.; Uozumi, N.; Inui, T.; Imai, K. Further application of a two-step heparin affinity chromatography method using divalent cations as eluents: purification and identification of membrane-bound heparin binding proteins from the mitochondrial fraction of HL-60 cells (2005), J. Chromatogr. B, 823, 209-212.
[Loupatty 2007] Loupatty, F.J.; Clayton, P.T.; Ruiter, J.P.; Ofman, R.; Ijlst, L.; Brown, G.K.; Thorburn, D.R.; Harris, R.A.; Duran, M.; Desousa, C.; Krywawych, S.; Heales, S.J.; Wanders, R.J. Mutations in the gene encoding 3-hydroxyisobutyryl-CoA hydrolase results in progressive infantile neurodegeneration (2007), Am. J. Hum. Genet., 80, 195-199.
[Lee 2008] Lee, S.H.; Park, S.J.; Lee, S.Y.; Hong, S.H. Biosynthesis of enantiopure (S)-3-hydroxybutyric acid in metabolically engineered Escherichia coli (2008), Appl. Microbiol. Biotechnol., 79, 633-641.
[Dong 2009] Dong, C.H.; Zolman, B.K.; Bartel, B.; Lee, B.H.; Stevenson, B.; Agarwal, M.; Zhu, J.K. Disruption of Arabidopsis CHY1 reveals an important role of metabolic status in plant cold stress signaling (2009), Mol. Plant, 2, 59-72.
[Ibdah 2009] Ibdah, M.; Pichersky, E. Arabidopsis Chy1 null mutants are deficient in benzoic acid-containing glucosinolates in the seeds (2009), Plant Biol., 11, 574-581.
[Zamani 2017] Zamani, M.; diCenzo, G.C.; Milunovic, B.; Finan, T.M. A putative 3-hydroxyisobutyryl-CoA hydrolase is required for efficient symbiotic nitrogen fixation in Sinorhizobium meliloti and Sinorhizobium fredii NGR234 (2017), Environ. Microbiol., 19, 218-236 .
[Pan 2017] Pan, Y.; Yang, J.; Gong, Y.; Li, X.; Hu, H. 3-Hydroxyisobutyryl-CoA hydrolase involved in isoleucine catabolism regulates triacylglycerol accumulation in Phaeodactylum tricornutum (2017), Philos. Trans. R. Soc. Lond. B Biol. Sci., 372, 20160409 .